A mathematical model

Compartments: compartment (size 1)

Species
- DT_bulk: initial 1
- DTR_surf: initial 1
- DT_DTR_surf: initial 1
- DTR_en: initial 1
- DT_DTRen: initial 1
- DTB_DTRen: initial 1
- DTR_lys: initial 1
- DT_DTR_lys: initial 1
- DTB_DTR_lys: initial 1
- DRB_DTR_lys: initial 1
- DTA_cyt: initial 1

Reactions
1. Formation of bulk extracellular DT: (nothing) => DT_bulk
   modifier: DT_DTR_surf (raises the rate)
   rate = compartment * Function_for_formation_of_bulk_extracellular_DT(n_cell, V_bulk, NA, k_DT_r, DT_DTR_surf)
2. Degradation of bulk extracellular DT: DT_bulk => (nothing)
   modifier: DTR_surf (raises the rate)
   rate = compartment * Function_for_degradation_of_bulk_extracellular_DT(n_cell, V_bulk, NA, k_DT, DT_bulk, DTR_surf)
3. Production of surface DTR: (nothing) => DTR_surf
   modifiers: DT_DTR_surf (raises the rate), DT_DTR_lys (raises the rate), DTR_lys (raises the rate), DTB_DTR_lys (raises the rate)
   rate = compartment * Function_for_production_of_surface_DTR(k_DT_r, DT_DTR_surf, k_deg, DT_DTR_lys, DTR_lys, DTB_DTR_lys)
4. Removal of species balance for surface DTR: DTR_surf => (nothing)
   modifier: DT_bulk (raises the rate)
   rate = compartment * Function_for_removal_of_species_balance_for_surface_DTR(k_int_DT, DTR_surf, k_DT, DT_bulk)
5. Formation of species balance for surface DT/ DTR complex: (nothing) => DT_DTR_surf
   modifiers: DT_bulk (raises the rate), DTR_surf (raises the rate)
   rate = compartment * Function_for_species_balance_for_surface_DT_DTR_surf(k_DT, DT_bulk, DTR_surf)
6. Dissociation of surface DT_DTR complex: DT_DTR_surf => (nothing)
   rate = compartment * Function_for_dissociation_of_DT_DTR_complex_from_surface(k_DT_r, DT_DTR_surf, k_int_DT)
7. Formation of endosomal DTR: (nothing) => DTR_en
   modifier: DTR_surf (raises the rate)
   rate = compartment * Function_for_formation_of_endosomal_DTR(k_int_DT, DTR_surf)
8. Dissociation of endosomal DTR: DTR_en => (nothing)
   rate = compartment * Function_for_dissociation_of_endosomal_DTR(k_lys, DTR_en)
9. Formation of endosomal DT/DTR complex: (nothing) => DT_DTRen
   modifier: DT_DTR_surf (raises the rate)
   rate = compartment * Function_for_formation_of_endosomal_DT_DTR_complex(k_int_DT, DT_DTR_surf)
10. Dissociation of DT/DTR complex: DT_DTRen => (nothing)
   rate = compartment * Function_for_dissociation_of_DT_DTR_complex(k_trans, f_DT, DT_DTRen, k_lys)
11. Species balance formation for endosomal DTB/DTR complex: (nothing) => DTB_DTRen
   modifier: DT_DTRen (raises the rate)
   rate = compartment * Function_for_formation_of_endosomal_DTB_DTR_complex(k_trans, f_DT, DT_DTRen)
12. Removal of endosomal DTB/DTR complex: DTB_DTRen => (nothing)
   rate = compartment * Function_for_Removal_of_endosomal_DTB_DTR_complex(k_lys, DTB_DTRen)
13. Production of lysosomal DTR: (nothing) => DTR_lys
   modifier: DTR_en (raises the rate)
   rate = compartment * Function_for_production_of_lysosomal_DTR(k_lys, DTR_en)
14. Removal of lysosomal DTR: DTR_lys => (nothing)
   rate = compartment * Function_for_removal_of_lysosomal_DTR(k_deg, DTR_lys)
15. Production of lysosomal DT/DTR complex: (nothing) => DT_DTR_lys
   modifier: DT_DTRen (raises the rate)
   rate = compartment * Function_for_production_of_DT_DTR_complex(k_lys, f_DT, DT_DTRen)
16. Removal of lysosomal DT/DTR complex: DT_DTR_lys => (nothing)
   rate = compartment * Function_for_removal_of_DT_DTR_complex(k_deg, DT_DTR_lys)
17. species balance formation of DTB/DTR complex: (nothing) => DTB_DTR_lys
   modifier: DTB_DTRen (raises the rate)
   rate = compartment * Function_for_species_balance_formation_of_DTB_DTR_complex(k_lys, DTB_DTRen)
18. Removal of species balance for lysosomal DTB/DTR complex: DRB_DTR_lys => (nothing)
   rate = compartment * Function_for_Removal_of_species_balance_for_lysosomal_DTB_DTR_complex(k_deg, DRB_DTR_lys)
19. Formation of cytosolic DTA: (nothing) => DTA_cyt
   modifier: DT_DTRen (raises the rate)
   rate = compartment * Function_for_formation_of_cytotosolic_DTA(k_trans, f_DT, DT_DTRen)

Functions
- Function_for_formation_of_bulk_extracellular_DT(n_cell, V_bulk, NA, k_DT_r, DT_DTR_surf) = n_cell / V_bulk * NA * k_DT_r * DT_DTR_surf
- Function_for_production_of_surface_DTR(k_DT_r, DT_DTR_surf, k_deg, DT_DTR_lys, DTR_lys, DTB_DTR_lys) = k_DT_r * DT_DTR_surf + k_deg * DT_DTR_lys + k_deg * DTR_lys + k_deg * DTB_DTR_lys
- Function_for_dissociation_of_endosomal_DTR(k_lys, DTR_en) = k_lys * DTR_en
- Function_for_Removal_of_endosomal_DTB_DTR_complex(k_lys, DTB_DTRen) = k_lys * DTB_DTRen
- Function_for_species_balance_formation_of_DTB_DTR_complex(k_lys, DTB_DTRen) = k_lys * DTB_DTRen
- Function_for_degradation_of_bulk_extracellular_DT(n_cell, V_bulk, NA, k_DT, DT_bulk, DTR_surf) = n_cell / V_bulk * NA * k_DT * DT_bulk * DTR_surf
- Function_for_formation_of_endosomal_DTB_DTR_complex(k_trans, f_DT, DT_DTRen) = k_trans * f_DT * DT_DTRen
- Function_for_dissociation_of_DT_DTR_complex(k_trans, f_DT, DT_DTRen, k_lys) = k_trans * f_DT * DT_DTRen + k_lys * (1 - f_DT) * DT_DTRen
- Function_for_formation_of_cytotosolic_DTA(k_trsns, f_DT, DT_DTRen) = k_trsns * f_DT * DT_DTRen
- Function_for_removal_of_lysosomal_DTR(k_deg, DTR_lys) = k_deg * DTR_lys
- Function_for_removal_of_species_balance_for_surface_DTR(k_int_DT, DTR_surf, k_DT, DT_bulk) = k_int_DT * DTR_surf + k_DT * DT_bulk * DTR_surf
- Function_for_species_balance_for_surface_DT_DTR_surf(k_DT, DT_bulk, DTR_surf) = k_DT * DT_bulk * DTR_surf
- Function_for_formation_of_endosomal_DTR(k_int_DT, DTR_surf) = k_int_DT * DTR_surf
- Function_for_dissociation_of_DT_DTR_complex_from_surface(k_DT_r, DT_DTR_surf, k_int_DT) = k_DT_r * DT_DTR_surf + k_int_DT * DT_DTR_surf
- Function_for_formation_of_endosomal_DT_DTR_complex(k_int_DT, DT_DTR_surf) = k_int_DT * DT_DTR_surf
- Function_for_Removal_of_species_balance_for_lysosomal_DTB_DTR_complex(k_deg, DTB_DTR_lys) = k_deg * DTB_DTR_lys
- Function_for_production_of_DT_DTR_complex(k_lys, f_DT, DT_DTRen) = k_lys * (1 - f_DT) * DT_DTRen
- Function_for_production_of_lysosomal_DTR(k_lys, DTR_en) = k_lys * DTR_en
- Function_for_removal_of_DT_DTR_complex(k_deg, DT_DTR_lys) = k_deg * DT_DTR_lys

Parameters
k_DT = 1.9e+07; k_DT_r = 0.019; k_int_DT = 0.028; k_trans = 0.15; k_lys = 0.18; k_deg = 0.04; f_DT = 0.333; n_cell = 475000; V_bulk = 0.0005; NA = 6.02e+23

This is Yoon2017 - Mathematical Modeling of Mutant Transferrin-CRM107 Molecular Conjugates for Cancer Therapy (BioModels MODEL1912160006).

Publication: PMID 28065783

Mathematical modeling of mutant transferrin-CRM107 molecular conjugates for cancer therapy. Yoon DJ1, Chen KY1, Lopes AM1, Pan AA1, Shiloach J2, Mason AB3, Kamei DT4. Author information
Abstract
The transferrin (Tf) trafficking pathway is a promising mechanism for use in targeted cancer therapy due to the overexpression of transferrin receptors (TfRs) on cancerous cells. We have previously developed a mathematical model of the Tf/TfR trafficking pathway to improve the efficiency of Tf as a drug carrier. By using diphtheria toxin (DT) as a model toxin, we found that mutating the Tf protein to change its iron release rate improves cellular association and efficacy of the drug. Though this is an improvement upon using wild-type Tf as the targeting ligand, conjugated toxins like DT are unfortunately still highly cytotoxic at off-target sites. In this work, we address this hurdle in cancer research by developing a mathematical model to predict the efficacy and selectivity of Tf conjugates that use an alternative toxin. For this purpose, we have chosen to study a mutant of DT, cross-reacting material 107 (CRM107). First, we developed a mathematical model of the Tf-DT trafficking pathway by extending our Tf/TfR model to include intracellular trafficking via DT and DT receptors. Using this mathematical model, we subsequently investigated the efficacy of several conjugates in cancer cells: DT and CRM107 conjugated to wild-type Tf, as well as to our engineered mutant Tf proteins (K206E/R632A Tf and K206E/R534A Tf). We also investigated the selectivity of mutant Tf-CRM107 against non-neoplastic cells. Through the use of our mathematical model, we predicted that (i) mutant Tf-CRM107 exhibits a greater cytotoxicity than wild-type Tf-CRM107 against cancerous cells, (ii) this improvement was more drastic with CRM107 conjugates than with DT conjugates, and (iii) mutant Tf-CRM107 conjugates were selective against non-neoplastic cells. These predictions were validated with in vitro cytotoxicity experiments, demonstrating that mutant Tf-CRM107 conjugates is indeed a more suitable therapeutic agent. Validation from in vitro experiments also confirmed that such whole-cell kinetic models can be useful in cancer therapeutic design.
Copyright © 2017 Elsevier Ltd. All rights reserved.